Pathway figure: Genetic and transcriptome analyses reveal the candidate genes and pathways involved in the inactive shade-avoidance response enabling high-density planting of soybean
Paper: Genetic and transcriptome analyses reveal the candidate genes and pathways involved in the inactive shade-avoidance response enabling high-density planting of soybean. Jing Zhao, et al. Front Plant Sci. 2022;13:973643. PMC9382032, F7
Text mining of the figure suggests these Homo sapiens genes: MAL, SHE, MAG

Caption: Mapping of the most significantly enriched KEGG pathways of the four sets of specifically expressed genes. (A) Expression patterns of the genes that are specifically expressed the stems of the iSAS samples (iSAS-stem) that are involved in the significantly enriched pathway “proteasome.” (B) Expression patterns of the genes that are specifically expressed in the roots of the iSAS samples (iSAS-root) that are involved in the significantly enriched pathway “plant hormone transduction.” (C) Expression patterns of the genes that are specifically expressed in the stems of the strong-SAS samples (sSAS-stem) and that are involved in the significantly enriched pathway “aminoacyl-tRNA biosynthesis.” (D) Expression patterns of the genes that are specifically expressed in the roots of the strong-SAS samples (sSAS-root) and that are involved in the significantly enriched pathway “ribosome.”
